MNXR177194: RXN-8353.c

Reaction: 24-epicampesterol = 24-methylcholesta-5,24-dien-3beta-ol
Not balanced or not checked.
EC numbers: 1.3.-.-

The same reaction in each source database:
- ModelSEED rxn24846 (RXN-8353.c): 2 H+ + 24-methyldesmosterol = (24S)-methylcholest-5-en-3beta-ol
